CUL3 (cullin 3)
Signalling relations curated in SPIKE. Organism: Homo sapiens.

- Member of: CUL3-ROC1 (complex); Cullins (family); CUL3-REN (complex); CUL3-KLHL12 (complex)
- Upstream: CREB1 activates (+) CUL3 by transcription regulation. CREB1 TF target genes [Sherman 2010, PMID 20864035]
- Interacts with: MAP1LC3A [PMID 20562859]; CAND1 (Y2H) [PMID 17145710]; KCTD11 [PMID 20081843]; MAP1LC3B [PMID 20562859]; GABARAPL1 [PMID 20562859]